Nradd (MGI:MGI:1914419)
Organism: Mus musculus
Type: Gene Ontology causal activity model

Other statements:
- Nradd (located in lamellipodium) [direct assay: PMID 15280425]
- Nradd (located in membrane) [direct assay: PMID 15280425]
- Nradd (located in nuclear envelope lumen) [direct assay: PMID 15280425]
- Nradd (located in nucleus) [direct assay: PMID 15280425]